(+)-cis-3,4-dihydrophenanthrene-3,4-diol:NAD+ 3,4-oxidoreductase
KEGG reaction R04151

Equation
(+)-cis-3,4-Dihydrophenanthrene-3,4-diol + NAD+ <=> Phenanthrene-3,4-diol + NADH + H+

Compounds
  NAD+ (C00003, C21H28N7O14P2)
  NADH (C00004, C21H29N7O14P2)
  H+ (C00080, H)
  Phenanthrene-3,4-diol (C03164, C14H10O2)
  (+)-cis-3,4-Dihydrophenanthrene-3,4-diol (C04468, C14H12O2)

Substrate-product pairs
  NAD+ / NADH (RC00001)
  Phenanthrene-3,4-diol / (+)-cis-3,4-Dihydrophenanthrene-3,4-diol (RC00891)

Pathways
  Polycyclic aromatic hydrocarbon degradation (map00624)
  Metabolic pathways (map01100)
  Microbial metabolism in diverse environments (map01120)
  Degradation of aromatic compounds (map01220)

Enzymes
  cis-3,4-dihydrophenanthrene-3,4-diol dehydrogenase (EC 1.3.1.49)

Orthologs
  cis-3,4-dihydrophenanthrene-3,4-diol dehydrogenase (phdE, K18257)

Comment
  PhdE

Cross-references
  RHEA: 16256
